Signaling pathways in PCSCs
The roles of FOXM1 in pancreatic stem cells and carcinogenesis. Ming Quan, et al. Mol Cancer. 2013;12:159-159. PMC3924162, Figure 2

Signaling pathways in PCSCs. The HH and Notch developmental pathways are highly active in PCSCs and may be activated by a series of respective ligands. The SHH/Gli signaling pathway plays a pivotal role in maintenance of stemness (self-renewal) via regulation of the expression of the pluripotency-maintaining factors Nanog, Oct4, c-Myc, and Sox2. Upon activation by interaction with ligands, Notch is cleaved and translocated to the nucleus for transcriptional activation of Notch target genes, including hairy and enhancer of split-1, nuclear factor κB (NF-κB), cyclin D1, and c-Myc. The Wnt/β-catenin pathway is vitally involved in cell fate determination via binding to the transcription factor T-cell factor/lymphocyte enhancer factor (TCF/LEF). PI3K/AKT signaling is involved in PCSCs by directly interacting with CD133. FOXM1 plays a pivotal role in PCSCs by directly stimulating stem-like characteristics and cross-talk with other pathways. Abnormal signaling pathways also may involve PCSCs but are not illustrated in this figure. IGF, insulin-like growth factor; EGF, epidermal growth factor; Jag, Jagged; IGF-1R, insulin-like growth factor-1 receptor; EGFR, epidermal growth factor receptor; ICN, intracellular domain of Notch.

Text mining of the figure suggests these Homo sapiens genes: EGF, SHH, PTCH1, NOTCH2, NOTCH1, SMO, CTNNB1, GLI2, GLI3, GLI1, BMI1, NANOG, SOX2
